Glycolysis in Prochlorococcus marinus (strain MIT 9215)

Class: Carbohydrate degradation

Sub-pathway: D-glyceraldehyde 3-phosphate and glycerone phosphate from D-glucose
Step 2 of 4: Glucose-6-phosphate isomerase, gene pgi (P9215_10021), UniProt A8G4T6, EC 5.3.1.9
  alpha-D-glucose 6-phosphate = beta-D-fructose 6-phosphate [RHEA:11816]
  Location: Cytoplasm
  Function: Catalyzes the reversible isomerization of glucose-6-phosphate to fructose-6-phosphate.
  Evidence for the pathway: by sequence model

Sub-pathway: D-glyceraldehyde 3-phosphate from glycerone phosphate
Step 1 of 1: Triosephosphate isomerase, gene tpiA (P9215_10731), UniProt A8G507, EC 5.3.1.1
  D-glyceraldehyde 3-phosphate = dihydroxyacetone phosphate [RHEA:18585]
  Location: Cytoplasm
  Evidence for the pathway: by sequence model

Sub-pathway: pyruvate from D-glyceraldehyde 3-phosphate
Step 2 of 5: Phosphoglycerate kinase, gene pgk (P9215_02131), UniProt A8G2K1, EC 2.7.2.3
  (2R)-3-phosphoglycerate + ATP = (2R)-3-phospho-glyceroyl phosphate + ADP [RHEA:14801]
  Location: Cytoplasm
  Evidence for the pathway: by sequence model
Step 4 of 5: Enolase, gene eno (P9215_02271), UniProt A8G2L5, EC 4.2.1.11
  (2R)-2-phosphoglycerate = phosphoenolpyruvate + H2O [RHEA:10164]
  Cofactors: Mg(2+)
  Location: Cytoplasm. Secreted. Cell surface
  Function: Catalyzes the reversible conversion of 2-phosphoglycerate (2-PG) into phosphoenolpyruvate (PEP). It is essential for the degradation of carbohydrates via glycolysis.
  Evidence for the pathway: by sequence model
